Organism: Homo sapiens

Regulation collected from pathway and interaction resources:
1. AR (Androgen receptor) regulates transcription of [this gene product] [HTRIdb; PMID 20610535]
2. ZNF263 (Zinc finger protein 263) regulates transcription of [this gene product] [ENCODE-proximal, PAZAR, ReMap, DoRothEA confidence B; PMID 19887448]
3. Binding partners, no direction known: CHD8 [BioGRID, HPRD; PMID 11549288]; CHIC2 [HPRD, SPIKE; PMID 16189514]; CIAO1 [HINT, HuRI, IntAct; PMID 33961781, 32296183]; FBLN5 [HPRD, SPIKE; PMID 11549288, 16713569]; GRN [HPRD, SPIKE; PMID 11549288, 16713569]; KRTAP4-12 [HPRD, SPIKE; PMID 16189514, 16713569]; MID2 [HuRI, IntAct; PMID 25416956, 32296183]; TDRD3 [HINT, IntAct; PMID 28176834, 33961781, 34329467]; ZNF408 [HPRD, SPIKE; PMID 15231747, 16189514]

Intercellular roles and location: intracellular

Target: TOP3B
Identifier: O95985
Protein name: DNA topoisomerase 3-beta-1